Regulated operon: yqjG
Organism: Bacillus subtilis 168
Source: DBTBS 4.1

Genes
Genes Synonyms Direction Genome position Function COG ID
yqjG
+ 2483904..2484731 COG0706U

Operon evidence: Northern blotting
Reference: BSORF

Promoters

No Data

Terminator

Terminator sequence Absolute position Position from stop codon Free energy [kcal/mol] Downstream of
AAAAGCAACCCCGTGCAAAAAGCCGGGGTTGTTTTTTGTTACTTGC
     >>>>>>>>>>>     <<<<<<<<<<
2484737..2484762
6..31
-18.7
yqjG
